Menopausal hormone therapy-based on the role of estrogens, progestogens, and their metabolites in proliferation of breast cancer cells
Effects of menopausal hormone therapy-based on the role of estrogens, progestogens, and their metabolites in proliferation of breast cancer cells. Yu Deng, et al. Cancer Biol Med. 2022 Apr 15;19(4):432-449. PMC9088189, F3

Signaling pathways of progestogens leading to breast cancer growth by genomic and non-genomic pathways. In the genomic pathway, progestogens and progesterone receptors (PRs) bind directly to progesterone response elements (PREs) or other DNA-binding transcription factors to promote gene expressions. Rapid progestogenic effects can be induced by non-genomic pathways, in which progestogens (progesterone, medroxyprogesterone acetate, and norethindrone) through some receptors, such as PRs (A), progesterone membrane receptors (B), and progesterone receptor membrane component 1 (C), activate secondary messenger cascades and regulate gene transcription.

Text mining of the figure suggests these Mus musculus genes: pr, Stat3, Src, Sh3, Sh2
